CALD1: innate immunity interactions
Curated in InnateDB. Organism: Homo sapiens.

ISG15 physically interacts with CALD1 (physical interaction). coimmunoprecipitation, epithelial cell, cervical cancer cell line, PMID 16009940
Phosphorylation of CALD1 by Pak3 (phosphorylation; Pak3 as enzyme, CALD1 as enzyme target). protein kinase assay, PMID 9722579